Equation: D-glucose 6-phosphate = 2-deoxy-L-scyllo-inosose + phosphate
Left side:
- D-glucose 6-phosphate [D-glucopyranose 6-phosphate(2−)]: CHEBI:61548; formula C6H11O9P, charge -2; SMILES O=P([O-])([O-])OC[C@H]1OC(O)[C@H](O)[C@@H](O)[C@@H]1O
Right side:
- 2-deoxy-L-scyllo-inosose [2-deoxy-scyllo-inosose]: CHEBI:64796; formula C6H10O5, charge 0; SMILES O=C1C[C@@H](O)[C@H](O)[C@@H](O)[C@@H]1O
- phosphate [hydrogenphosphate]: CHEBI:43474; formula HO4P, charge -2; SMILES O=P([O-])([O-])O
Reaction SMILES (left to right): O=P([O-])([O-])OC[C@H]1OC(O)[C@H](O)[C@@H](O)[C@@H]1O>>O=C1C[C@@H](O)[C@H](O)[C@@H](O)[C@@H]1O.O=P([O-])([O-])O
Status: approved, chemically balanced.

Enzymes curated in Swiss-Prot (8 proteins, 8 organisms):
- Niallia circulans (Bacillus circulans): btrC (Q9S5E2; experimental; PMID:15788164, PMID:9207913, PMID:9972266)
- Micromonospora echinospora (Micromonospora purpurea): gtmA (Q70KD0)
- Streptoalloteichus tenebrarius (strain ATCC 17920 / DSM 40477 / JCM 4838 / CBS 697.72 / NBRC 16177 / NCIMB 11028 / NRRL B-12390 / A12253. 1 / ISP 5477) (Streptomyces tenebrarius): tbmA (Q2MF16)
- Streptomyces fradiae (Streptomyces roseoflavus): neoC (Q53U19)
- Streptomyces kanamyceticus: kanC (Q6L738)
- Streptomyces lividus: livC (Q2MF70)
- Streptomyces paromomycinus (Streptomyces rimosus subsp. paromomycinus): parC (Q2MFP1)
- Streptomyces ribosidificus: rbmA (Q4R0W3)

Literature: PMID:15788164, PMID:12224638, PMID:9207913, PMID:20530911, PMID:10344560, PMID:15928851, PMID:10470681, PMID:17879343

Enzyme classification: EC 4.2.3.124, 2-deoxy-scyllo-inosose synthase
Cross-references: MetaCyc RXN-13116; KEGG R08617
Rhea entry RHEA:33071.
